Regulon: iscR regulon
Species: Escherichia coli K-12 MG1655
Database: CoryneRegNet 7
Regulator gene: b2531, DNA-binding transcriptional dual regulator IscR

Activated targets (11):
- ydiU (b1706), protein adenylyltransferase SelO: site AAACACCAGCAAACAGAAGGGTTAT, experimental (RegulonDB)
Operon starting at b2673
  - nrdI (b2674), dimanganese-tyrosyl radical cofactor maintenance flavodoxin NrdI: experimental (RegulonDB)
  - nrdF (b2676), ribonucleoside-diphosphate reductase 2 subunit beta: experimental (RegulonDB)
  - nrdH (b2673), glutaredoxin-like protein NrdH: experimental (RegulonDB)
  - nrdE (b2675), ribonucleoside-diphosphate reductase 2 subunit alpha: experimental (RegulonDB)
Operon starting at b1684
  - sufC (b1682), Fe-S cluster scaffold complex subunit SufC: experimental (RegulonDB)
  - sufB (b1683), Fe-S cluster scaffold complex subunit SufB: experimental (RegulonDB)
  - sufA (b1684), iron-sulfur cluster insertion protein SufA: site ATAGACCCTGATGTGTGGGTTAACA and TTCAACCCAGCAAACGCAGGGGCTT and GGTATCTCATTGTTAGATAATGGTT, experimental (RegulonDB)
  - sufD (b1681), Fe-S cluster scaffold complex subunit SufD: experimental (RegulonDB)
  - sufS (b1680), L-cysteine desulfurase: experimental (RegulonDB)
  - sufE (b1679), sulfur carrier protein SufE: experimental (RegulonDB)

Repressed targets (14):
Operon starting at b2531
  - iscA (b2528), iron-sulfur cluster insertion protein IscA: experimental (RegulonDB)
  - iscU (b2529), scaffold protein for: experimental (RegulonDB)
  - iscS (b2530), cysteine desulfurase IscS: experimental (RegulonDB)
  - iscR (b2531), DNA-binding transcriptional dual regulator IscR: site ATTCCCGAGTAAATTGGTCAACTAT and TTACTTGACTGATTTAGTCGGGTAT, experimental (RegulonDB)
Operon starting at b0972
  - hyaB (b0973), hydrogenase 1 large subunit: experimental (RegulonDB)
  - hyaE (b0976), putative HyaA chaperone: experimental (RegulonDB)
  - hyaD (b0975), putative hydrogenase 1 maturation protease HyaD: experimental (RegulonDB)
  - hyaC (b0974), hydrogenase 1 cytochrome b subunit: experimental (RegulonDB)
  - hyaA (b0972), hydrogenase 1 small subunit: site TAAATCCACACAGTTTGTATTGTTT and ATCCACACAGTTTGTATTGTTTTGT, experimental (RegulonDB)
  - hyaF (b0977), protein HyaF: experimental (RegulonDB)
Operon starting at b2630
  - rnlB (b2631), antitoxin RnlB: experimental (RegulonDB)
  - rnlA (b2630), RNase LS, toxin of the RnlAB toxin-antitoxin system: site AAATCAATACACTTCAGGGGGGTAT, experimental (RegulonDB)
- erpA (b0156), iron-sulfur cluster insertion protein ErpA: site ATACTTGAACGAAATACCAGGGTAT, experimental (RegulonDB)
Operon starting at b3413
  - nfuA (b3414), iron-sulfur cluster carrier protein NfuA: site ATAACCAACTAAAATAGTCAACTAT, experimental (RegulonDB)
